Ligand: L-741,626
Type: synthetic organic

Targets:
- 5-HT2A receptor [HTR2A] (antagonist; pKi 6.5; human; PMID 10869410)
- 5-HT2B receptor [HTR2B] (antagonist; pKi 6.2; human; PMID 10869410)
- D2 receptor [DRD2] (antagonist, selective; pKi 7.9-8.5; human; PMID 8642550, 17095222)